si:ch211-119o8.7, si:ch211-119o8.7 (Danio rerio)
================================================

Lipid-related gene in the LIPID MAPS Proteome Database (LMP012326). Gene ID 100141334. UniProt A9JR93.

Similarity: Belongs to the calycin superfamily. Fatty-acid binding protein (FABP) family.
GO function: lipid binding (IEA); transporter activity (IEA)
Domains: Calycin; Calycin-like; Cytosolic fatty-acid binding; Lipocalin/cytosolic fatty-acid binding domain